Text mining of the figure suggests these Homo sapiens genes: DCLK1, ADGRL1, CLU, AKR1C4, GZMB, POLR3K

Caption: The C. neoformans life cycle. C. neoformans exists most commonly as a budding yeast; however, it is capable of undergoing a dimorphic transition to filamentous growth by two main differentiation pathways: mating and monokaryotic fruiting. The mating pathway is initiated, under nutrient-limiting conditions, with the fusion of haploid cells of opposite mating types to produce dikaryotic filaments. During this time the two parental nuclei migrate coordinately in the hyphae, a septum forms to separate the cells, one nucleus is transferred to the penultimate hyphal cell via a clamp connection, and the clamp cell and hyphal cell fuse. During this hyphal growth, blastospores can bud from the hyphae and divide mitotically in the yeast form. Some hyphal cells can enlarge and form chlamydospores. As the basidium continues to develop, meiosis occurs, where eventually four chains of basidiospores are produced. The second pathway regulating morphogenesis, monokaryotic fruiting, occurs when haploid spores produce filaments and basidiospores in response to severe nitrogen starvation or water deprivation in the absence of a mating partner. Cells of one mating type form diploid monokaryotic hyphae, where rudimentary clamp connections are formed, which do not fuse to the preceding cell. Blastospores and chlamydospores can also form. At the stage of basidium development, meiosis occurs, and haploid basidiospores are produced in four chains. Finally, C. neoformans is capable of forming extremely large polyploid cells, referred to as “titan cells” or “giant cells,” in a human host. Microscopy images of the various stages of the C. neoformans life cycle are included beside their cartoon representations. Red circles represent MATα nuclei, blue circles represent MATa nuclei, purple circles represent diploid nuclei with a/α content, and gray circles represent either MATα or MATa nuclei. (Figure adapted from reference with permission from Annual Reviews; scanning electron microscopy images reprinted from reference with permission; image of titan cell courtesy of K. Nielsen [University of Minnesota], reproduced with permission; images of chlamydospores reprinted from reference with permission.)
Paper: Regulatory Circuitry Governing Fungal Development, Drug Resistance, and Disease. Rebecca S. Shapiro, et al. Microbiol Mol Biol Rev. 2011 Jun;75(2):213-267. PMC3122626, F7
Pathway figure: Regulatory Circuitry Governing Fungal Development, Drug Resistance, and Disease
